# AR-ARID5A complex

Organism: Homo sapiens
Source: CORUM
Cell line: yeast
Purification: two hybrid; luminiscence technology
Reference: PMID 15941852

ARID5A (MRF1) binds to the androgen receptor (AR) in a ligand-independent manner in the conducted assays. ARID5A represses androgen receptor-mediated transactivation of a natural testosterone-responsive promoter, the mouse mammary tumor virus (MMTV)-luciferase reporter, both in the absence and the presence of dihydrotestosterone (DHT).

Subunits (2):
- ARID5A (AT-rich interaction domain 5A): AT-rich interactive domain-containing protein 5A
- AR (androgen receptor): Androgen receptor

Synonyms: AR-MRF1 complex
Functions: nucleus; regulation of DNA-templated transcription; response to testosterone; cellular response to steroid hormone stimulus
Drugs: Using luciferase reporter gene experiments in COS-7 cells, it was shown that that (the non-FDA approved drug) dihydrotestosterone (DHT) increases the activity of the AR-ARID5A complex (PMID: 15941852). However, ARID5A is a repressor of androgen receptor transactivation activity.
